EC 2.7.1.21, thymidine kinase (SABIO-RK enzyme)
Other names: ATP:thymidine 5'-phosphotransferase; thymidine kinase (phosphorylating); 2'-deoxythymidine kinase; deoxythymidine kinase (phosphorylating)
Class: Transferases > Transferring phosphorous-containing groups > Phosphotransferases with an alcohol group as acceptor

Reactions measured:
- ATP + Thymidine <-> ADP + dTMP
- ATP + 2'-Deoxycytidine <-> ADP + dCMP
- ATP + 2'-Deoxyuridine <-> ADP + dUMP
- ATP + Ganciclovir <-> ADP + Ganciclovir phosphate
- ATP + Acyclovir <-> ADP + Acyclovir monophosphate
- ATP + Zidovudine <-> ADP + 3'-Azido-3'-deoxythymidine 5'-phosphate
- Thymidine + dTTP <-> dTMP + TDP
- CTP + Thymidine <-> dTMP + CDP
- GTP + Thymidine <-> dTMP + GDP
- ATP + 1-beta-D-Arabinofuranosylthymine <-> ADP + 1-beta-D-Arabinofuranosylthymine 5'-monophosphate
- ATP + 3'-Azido-2',3'-dideoxythymidine <-> ADP + 3'-Azido-2',3'-dideoxythymidine 5'-phosphate
- ATP + 3'-Fluoro-2',3'-dideoxythymidine <-> ADP + 3'-Fluoro-2',3'-dideoxythymidine 5'-phosphate
- ATP + 5-Fluorodeoxyuridine <-> ADP + 5-Fluorodeoxyuridine 5'-phosphate
- CTP + 2'-Deoxycytidine <-> dCMP + CDP
- 2 Thymidine + VVTK <-> Enzyme-ligand complex
- Thymidine + HSV-1 TK <-> Enzyme-ligand complex